Automatic matches of the figure's words to Homo sapiens gene names (unchecked): BAK1, BIN2

Caption: Proposed model. BIN2, an important negative regulator in the BR signaling pathway, is regulated by upstream BR signals through phosphorylation. Phosphorylated and acetylated BIN2 has higher activity to phosphorylate the downstream transcription factors BES1 and BZR1 to inhibit BR signaling. Under energy-limited conditions, HDA6 interacts with BIN2 and deacetylates BIN2 on the K189 site to inhibit BIN2 activity and promote BR signaling. The expression of HDA6 can be feedback-inhibited, likely through BES1- and BZR1-mediated transcription regulation. HDA6 may also interact with BES1 to regulate its transcription activity.
Paper: Histone deacetylase HDA6 enhances brassinosteroid signaling by inhibiting the BIN2 kinase. Yuhan Hao, et al. Proc Natl Acad Sci U S A. 2016 Sep 13;113(37):10418-10423. PMC5027435, SF4
Pathway figure: Proposed model
